PPP1R12C
Type: protein
Organism: Homo sapiens
Identifier: Q9BZL4
Protein name: Protein phosphatase 1 regulatory subunit 12C

Curated causal relations that act on it:
1. AMPK (complex: PRKAB2, PRKAG1, PRKAA2, PRKAA1, PRKAG3, PRKAG2, PRKAB1) down-regulates PPP1R12C by phosphorylation at Ser452 (AGLQRSAsSSWLEGT).
  Evidence (PMID 22137581; Homo sapiens): Ampk-induced phosphorylation is necessary for ppp1r12c interaction with 14-3-3 and phosphorylation of myosin regulatory light chain. Both ampk activity and ppp1r12c phosphorylation are increased in mitotic cells and are important for mitosis completion. The interaction between ppp1r12c and 14-3-3_ may inactivate the ppp1r12c-containing phosphatase complex in vivo.
2. CDC42BPA (Serine/threonine-protein kinase MRCK alpha) down-regulates the activity of PPP1R12C by phosphorylation at Thr560 (MRQSRRStQGVTLTD).
  Evidence (PMID 11399775; COS-7 cell): Identification of the Phosphorylation Site of p85 on Threonine 560 by MRCKα-CAT   Wild-type p85 but not the mutant p85AA, when phosphorylated in vitro with MRCKα-CAT, showed significant reduction in the rate of MLC2 dephosphorylation. These results confirm a similar observation with MBS130 where phosphorylation of a conserved threonine 695 within a highly conserved motif was essential for the inhibition of phosphatase catalytic activity
3. PRKAA2 (5'-AMP-activated protein kinase catalytic subunit alpha-2) down-regulates PPP1R12C by phosphorylation at Ser452 (AGLQRSAsSSWLEGT); acting in AMPK.
  Evidence (PMID 22137581; Homo sapiens): Ampk-induced phosphorylation is necessary for ppp1r12c interaction with 14-3-3 and phosphorylation of myosin regulatory light chain. Both ampk activity and ppp1r12c phosphorylation are increased in mitotic cells and are important for mitosis completion. The interaction between ppp1r12c and 14-3-3_ may inactivate the ppp1r12c-containing phosphatase complex in vivo.